EC 5.6.1.3: plus-end-directed kinesin ATPase (BRENDA) (part 1 of 8)

Protein:
- Drosophila sp. (in: flies), Arabidopsis sp., Aspergillus sp., Homo sapiens, Schizosaccharomyces pombe, Chlamydomonas sp., Xenopus laevis, Caenorhabditis elegans, Saccharomyces cerevisiae, Mus musculus, Trypanosoma cruzi, Doryteuthis pealeii, Tetrahymena sp., Bos taurus, Drosophila melanogaster, Fusarium solani, Neurospora crassa, Rattus norvegicus, Ustilago maydis, Dictyostelium discoideum, Thermomyces lanuginosus, Arabidopsis thaliana, Aspergillus nidulans, Cricetulus griseus, Entamoeba histolytica, Gallus gallus, Xenopus sp., Oryza sativa Japonica Group [Schnapp 1992, Endow 1995, Kuriyama 1995, Yamazaki 1995, Song 1996, Nakagawa 1997, Santama 1998, Lane 1999, Kirchner 1999, Pollock 1999, Rice 1999, Case 2000, Tomishige 2000, Walker 1995, Crevel 1996, Blocker 1997, Varadi 2003, Farrell 2002, Reddy 2002, Cochran 2004, Zhang 2003, Cha 2002, Kikkawa 2004, Okada 2003, Moores 2006]
- further papers [Zhang 2004a, Dastidar 2006, Zhang 2004b, Sanchez-Perez 2005, Krzysiak 2006, Jimeno 2006a, Jimeno 2006b, Adio 2006, Auerbach 2005, Skoufias 2006, Kinoshita 2006, Marx 2006, Mueller 2005, Schuchardt 2005, Kopp 2006, Straube 2006, Valentine 2006, Gupta 2006, Kwok 2006, Kapitein 2005, Okumura 2006, Brown 2005, Yonekura 2006, Luo 2008, Yamada 2007]
- further papers [Alonso 2007, Thoresen 2008, Hackney 2009, Taba 2008, Yildiz 2008, Cochran 2009, van den Wildenberg 2008, Mans 2008, Bisbal 2009, Kapitein 2008, Martinez 2008, Grissom 2009, Adio 2009a, Dietrich 2008, Asenjo 2009, Adio 2009b, Zhang 2010, Uchimura 2010, Friel 2011, Abualhasan 2012, Umezu 2011, Parke 2010, Nagarajan 2012, Yang 2011, Muretta 2013]
- further papers [Tao 2016]
- African green monkey; Chlorocebus aethiops [Jouvenet 2004]
- NRK, HeLa and M1 cells; Homo sapiens [Lippincott-Schwartz 1995]
- a 391 amino acid long version of human ubiquitous kinesin KIF5B; Homo sapiens [Verbrugge 2009]
- bovine; Bos taurus [Vale 1985, Yamazaki 1995]
- chinese hamster; Cricetulus griseus [Santama 1998]
- human; Homo sapiens [Mitchison 1986]
- isoform DdKif3; Dictyostelium discoideum [Roehlk 2008]
- isoform Eg5; Homo sapiens [Luo 2007]
- isoform Eg5/KSP; Homo sapiens [Cochran 2006]
- isoform KSP; Homo sapiens [Parrish 2007]
- isoform NcKin3; Neurospora crassa [Marx 2008]
- isoform Rg5; Homo sapiens [Klein 2007]
- mouse; Mus musculus [Yamazaki 1995, Nakagawa 1997]
- recombinantly expressed in Sf9 cells; Saccharomyces cerevisiae [Varga 2006]
- recombinantly expressed in Spodoptera frugiperda; Homo sapiens [Helenius 2006]
- sea urchin; Strongylocentrotus purpuratus [Mitchison 1986, Kuriyama 1995, Kirchner 1999]
- squid; Doryteuthis pealeii [Vale 1985, Mitchison 1986, Schnapp 1990, Schnapp 1992]
- A0A1L2C1C5 (cultivar Chunjiang 06); Oryza sativa Japonica Group [Fang 2018]
- KIF11 (P52732); Homo sapiens [Rickert 2008, Schiemann 2010, Barsanti 2010, Zhao 2010]
- KIF11 (P52732) (gene KIF11); Homo sapiens [Yokoyama 2015]
- KIF16B (Q96L93); Homo sapiens [Hoepfner 2005]
- KIF18A (Q8NI77); Homo sapiens [Masuda 2011, Braun 2015, Locke 2017]
- KIF1A (Q12756); Homo sapiens [DeBerg 2013]
- KIF20A (O95235); Homo sapiens [Atherton 2017]
- Kif20a (P97329); Mus musculus [Atherton 2017]
- KIF2C (Q99661); Homo sapiens [Wang 2015]
- Kif4 (P33174); Mus musculus [Chang 2013]
- KIF5B (P33176); Homo sapiens [Shang 2014]
- KIF5B (P33176) (kinesin-1 heavy chain); Homo sapiens [Chakraborty 2015]
- Kif5b (Q61768); Mus musculus [DeBerg 2013]
- Kin5 (Q7YUC7); Tetrahymena thermophila [Awan 2004]
- KIP3 (P53086); Saccharomyces cerevisiae [Arellano-Santoyo 2017]
- Tb08.26A17.630;Tb927.8.2630 (Q57XC6); Trypanosoma brucei, Trypanosoma brucei 427 [Hu 2012a]
- Tb11.01.2530 (Q383K3) (gene Tb927.11.10760); Trypanosoma brucei [Hu 2012b]

Reaction and mechanism:
- ATP + H2O + a kinesin associated with a microtubule at position n = ADP + phosphate a kinesin associated with a microtubule at position n+1 (toward the plus end) (microtubular motor protein, involved in organelle movement, in mitosis and meiosis. In contrast to dynein, it moves along microtubules towards the plus end. Composed of two heavy (a) chains (110kDa) and two more light (b) chains (65-75 kDa). Also hydrolyzes GTP.); Bos taurus, Doryteuthis pealeii, Homo sapiens, Strongylocentrotus purpuratus, Drosophila sp. (in: flies), Schizosaccharomyces pombe, Arabidopsis sp., Aspergillus sp., Mus musculus, Chlamydomonas sp., Xenopus laevis, Saccharomyces cerevisiae, Caenorhabditis elegans, Cricetulus griseus, Trypanosoma cruzi, Tetrahymena sp., Drosophila melanogaster, Rattus norvegicus, Neurospora crassa, Ustilago maydis, Fusarium solani, Dictyostelium discoideum, Thermomyces lanuginosus [Vale 1985, Mitchison 1986, Schnapp 1990, Schnapp 1992, Lippincott-Schwartz 1995, Endow 1995, Kuriyama 1995, Yamazaki 1995, Song 1996, Nakagawa 1997, Santama 1998, Lane 1999, Kirchner 1999, Pollock 1999, Rice 1999, Case 2000, Tomishige 2000]
- ATP + H2O + a kinesin associated with a microtubule at position n = ADP + phosphate a kinesin associated with a microtubule at position n+1 (toward the plus end) (the microtubule-Eg5 complex binds MgATP tightly, followed by rapid ATP hydrolysis with a subsequent slow step that limits steady-state turnover. Presence of microtubules accelerates the kinetics of each step in the ATPase pathway and amplifies the nucleotide-dependent structural transitions required for force generation. Phosphate product release and Eg5 detachment from the microtubule are coupled with a step occuring at the slow rate after ATP hydrolysis followed by the second step occuring more rapidly); Homo sapiens [Cochran 2006]

Natural substrates and products:
- KIF4 regulates Gag stability and trafficking; Homo sapiens [Martinez 2008]
- KIF4 specifically binds to the microtubule, enzyme interaction with tubulin, the KIF4-specific Q248 and K249 form possible hydrogen bonds with Y108 of helix H3' of alpha-tubulin. Microtubule filament binding by enzyme KIF4, around the center line of the microtubule protofilament, the helix-alpha4-mediated microtubule-binding site is located and fitted into the intra-tubulin dimer groove; Mus musculus [Chang 2013]
- KLP61F displays a 3fold higher preference for crosslinking microtubules in the antiparallel orientation, this polarity preference is observed in the presence of ADP or ATP plus AMPPNP, but not AMPPNP alone; Drosophila melanogaster [van den Wildenberg 2008]
- NOD binds tightly to microtubules in the nucleotide-free state, yet other nucleotide states, including adenosine-5'-(beta,gamma-imido)triphosphate, are weakened, NOD interaction with microtubules occurs slowly with weak activation of ADP product release. Upon rapid substrate binding, NOD detaches from the microtubule prior to the rate-limiting step of ATP hydrolysis.; Drosophila melanogaster [Cochran 2009]
- animals survive lowered amounts of KIF3A and KIF3B through heterozygosity. Only in complete absence of KI3A do photoreceptor cells die, and homozygous null mutants of Kif3a are embryonic lethal in mice; Mus musculus [Jimeno 2006a]
- during morphogenesis of the Drosophila embryo mitotic spindle, KLP61F's crosslinking and sliding activities can facilitate the gradual accumulation of KLP61F within antiparallel interpolar microtubules at the equator, where the motor can generate force to drive poleward flux and pole-pole separation; Drosophila melanogaster [van den Wildenberg 2008]
- during the ATP-waiting state, the mobile tethered head of kinesin1 containing ADP can transiently interact with the microtubule; Homo sapiens [Asenjo 2009]
- enzyme TbKIN-D associates with cytoskeletal microtubules in vivo, and TbKIN-D interacts with TbKIN-C, a kinetoplastid-specific kinesin; Trypanosoma brucei [Hu 2012b]
- full-length Eg5's motility comprises an unbiased, diffusive mode independent of ATP hydrolysis and a plus end-directed processive mode that requires ATP hydrolysis, Eg5 can switch from diffusive motility to directional motility upon binding to a second microtubule; Xenopus laevis [Kapitein 2008]
- kinesin spindle protein is essential for mitotic spindle assembly in dividing human cells and is required for cell cycle progression through mitosis; Homo sapiens [Luo 2008]
- kinesin-2 binds the full-length variant of Hippel-Lindau tumour suppressor protein (pVHL30) in primary kidney cells, and mediate its association to microtubules; Mus musculus [Mans 2008]
- kinesin-8 contributes both to chromosome congression to the metaphase plate and to the coupling of spindle microtubules to kinetochores during anaphase A; Schizosaccharomyces pombe [Grissom 2009]
- the KVD motif of kinesin Kif2C interacts directly with tubulin. ATP hydrolysis in Kif2C is not required for tubulin release; Homo sapiens [Wang 2015]
- the binding of tail peptides to head dimers is fast and readily reversible, the second tail peptide in a folded kinesin-1 may be available to bind other molecules while kinesin-1 remains folded; Drosophila melanogaster [Hackney 2009]
- ATP + H2O + a kinesin associated with a microtubule at position n -> ADP + phosphate + a kinesin associated with a microtubule at position n+1 (toward the plus end); Bos taurus, Doryteuthis pealeii, Homo sapiens, Strongylocentrotus purpuratus, Drosophila sp. (in: flies), Schizosaccharomyces pombe, Arabidopsis sp., Aspergillus sp., Mus musculus, Chlamydomonas sp., Xenopus laevis, Saccharomyces cerevisiae, Caenorhabditis elegans, Cricetulus griseus, Trypanosoma cruzi, Tetrahymena sp., Drosophila melanogaster, Rattus norvegicus, Neurospora crassa, Ustilago maydis, Fusarium solani, Dictyostelium discoideum, Thermomyces lanuginosus, Arabidopsis thaliana, Chlorocebus aethiops, Aspergillus nidulans, Trypanosoma brucei, Oryza sativa Japonica Group [Vale 1985, Mitchison 1986, Schnapp 1990, Schnapp 1992, Lippincott-Schwartz 1995, Endow 1995, Kuriyama 1995, Yamazaki 1995, Song 1996, Nakagawa 1997, Santama 1998, Lane 1999, Kirchner 1999, Pollock 1999, Rice 1999, Case 2000, Tomishige 2000, Crevel 1996, Varadi 2003, Farrell 2002, Reddy 2002, Cochran 2004, Jouvenet 2004, Zhang 2003, Cha 2002]
- ATP + H2O + a kinesin associated with a microtubule at position n -> ADP + phosphate + a kinesin associated with a microtubule at position n+1 (toward the plus end); further papers [Kikkawa 2004, Okada 2003, Sanchez-Perez 2005, Krzysiak 2006, Adio 2006, Skoufias 2006, Straube 2006, Helenius 2006, Uchimura 2010, Yokoyama 2015, Braun 2015, Chakraborty 2015, Shang 2014, DeBerg 2013, Muretta 2013, Wang 2015, Hu 2012b, Chang 2013, Arellano-Santoyo 2017, Fang 2018]
- ATP + H2O + a kinesin associated with a microtubule at position n -> ADP + phosphate + a kinesin associated with a microtubule at position n+1 (toward the plus end) (Eh Klp5 is a divergent member of the kinesin 5 family that regulates genome content and microtubular assembly); Entamoeba histolytica [Dastidar 2006]
- ATP + H2O + a kinesin associated with a microtubule at position n -> ADP + phosphate + a kinesin associated with a microtubule at position n+1 (toward the plus end) (Kin5 is an intraciliary transport motor); Tetrahymena thermophila [Awan 2004]
- ATP + H2O + a kinesin associated with a microtubule at position n -> ADP + phosphate + a kinesin associated with a microtubule at position n+1 (toward the plus end) (Kip3P is both a plus-end-specific depolymerase and a plus end-directed motor); Saccharomyces cerevisiae [Gupta 2006]
- ATP + H2O + a kinesin associated with a microtubule at position n -> ADP + phosphate + a kinesin associated with a microtubule at position n+1 (toward the plus end) (Kip3p destabilizes microtubules by depolymerizing them. Kip3p disassembles microtubules exclusively at the plus end and depolymerizes longer microtubules faster than shorter ones); Saccharomyces cerevisiae [Varga 2006]

References:
[Vale 1985] Vale, R.D.; Reese, T.S.; Sheetz, M.P. Identification of a novel force-generating protein, kinesin, involved in microtubule-based motility (1985), Cell, 42, 39-50.
[Mitchison 1986] Mitchison, T.J. The role of microtubule polarity in the movement of kinesin and kinetochores (1986), J. Cell Sci. Suppl., 5, 121-128.
[Schnapp 1990] Schnapp, B.J.; Crise, B.; Sheetz, M.P.; Reese, T.S.; Khan, S. Delayed start-up of kinesin-driven microtubule gliding following inhibition by adenosine 5'-[beta,gamma-imido]triphosphate (1990), Proc. Natl. Acad. Sci. USA, 87, 10053-10057.
[Schnapp 1992] Schnapp, B.J.; Reese, T.S.; Bechtold, R. Kinesin is bound with high affinity to squid axon organelles that move to the plus-end of microtubules (1992), J. Cell Biol., 119, 389-399.
[Lippincott-Schwartz 1995] Lippincott-Schwartz, J.; Cole, N.B.; Marotta, A.; Conrad, P.A.; Bloom, G.S. Kinesin is the motor for microtubule-mediated Golgi-to-ER membrane traffic [published errata appear in J Cell Biol 1995 Mar;128(5):following 988 and 1995 May;129(3):893] (1995), J. Cell Biol., 128, 293-306.
[Endow 1995] Endow, S.A. Determinants of motor polarity in the kinesin proteins (1995), Biophys. J., 68, 271S-274S.
[Kuriyama 1995] Kuriyama, R.; Kofron, M.; Essner, R.; Kato, T.; Dragas-Granoic, S.; Omoto, C.K.; Khodjakov, A. Characterization of a minus end-directed kinesin-like motor protein from cultured mammalian cells (1995), J. Cell Biol., 129, 1049-1059.
[Yamazaki 1995] Yamazaki, H.; Nakata, T.; Okada, Y.; Hirokawa, N. KIF3A/B: a heterodimeric kinesin superfamily protein that works as a microtubule plus end-directed motor for membrane organelle transport (1995), J. Cell Biol., 130, 1387-1399.
[Song 1996] Song, H.; Endow, S.A. Binding sites on microtubules of kinesin motors of the same or opposite polarity (1996), Biochemistry, 35, 11203-11209.
[Nakagawa 1997] Nakagawa, T.; Tanaka, Y.; Matsuoka, E.; Kondo, S.; Okada, Y.; Noda, Y.; Kanai, Y.; Hirokawa, N. Identification and classification of 16 new kinesin superfamily (KIF) proteins in mouse genome (1997), Proc. Natl. Acad. Sci. USA, 94, 9654-9659.
[Santama 1998] Santama, N.; Krijnse-Locker, J.; Griffiths, G.; Noda, Y.; Hirokawa, N.; Dotti, C.G. KIF2beta, a new kinesin superfamily protein in non-neuronal cells, is associated with lysosomes and may be implicated in their centrifugal translocation (1998), EMBO J., 17, 5855-5867.
[Lane 1999] Lane, J.D.; Allan, V.J. Microtubule-based endoplasmic reticulum motility in Xenopus laevis: activation of membrane-associated kinesin during development (1999), Mol. Biol., 10, 1909-1922.
[Kirchner 1999] Kirchner, J.; Woehlke, G.; Schliwa, M. Universal and unique features of kinesin motors: insights from a comparison of fungal and animal conventional kinesins (1999), Biol. Chem., 380, 915-921.
[Pollock 1999] Pollock, N.; de Hostos, E.L.; Turck, C.W.; Vale, R.D. Reconstitution of membrane transport powered by a novel dimeric kinesin motor of the Unc104/KIF1A family purified from Dictyostelium (1999), J. Cell Biol., 147, 493-506.
[Rice 1999] Rice, S.; Lin, A.W.; Safer, D.; Hart, C.L.; Naber, N.; Carragher, B.O.; Cain, S.M.; Pechatnikova, E.; Wilson-Kubalek, E.M.; Whittaker, M.; Pate, E.; Cooke, R.; Taylor, E.W.; Milligan, R.A.; Vale, R.D. A structural change in the kinesin motor protein that drives motility (1999), Nature, 402, 778-784.
[Case 2000] Case, R.B.; Rice, S.; Hart, C.L.; Ly, B.; Vale, R.D. Role of the kinesin neck linker and catalytic core in microtubule-based motility (2000), Curr. Biol., 10, 157-160.
[Tomishige 2000] Tomishige, M.; Vale, R.D. Controlling kinesin by reversible disulfide cross-linking. Identifying the motility-producing conformational change (2000), J. Cell Biol., 151, 1081-1092.
[Walker 1995] Walker, R.A. Ncd and kinesin motor domains interact with both alpha- and beta-tubulin (1995), Proc. Natl. Acad. Sci. USA, 92, 5960-5964.
[Crevel 1996] Crevel, I.M.; Lockhart, A.; Cross, R.A. Weak and strong states of kinesin and ncd (1996), J. Mol. Biol., 257, 66-76.
[Blocker 1997] Blocker, A.; Severin, F.F.; Burkhardt, J.K.; Bingham, J.B.; Yu, H.; Olivo, J.C.; Schroer, T.A.; Hyman, A.A.; Griffiths, G. Molecular requirements for bi-directional movement of phagosomes along microtubules (1997), J. Cell Biol., 137, 113-129.
[Varadi 2003] Varadi, A.; Tsuboi, T.; Johnson-Cadwell, L.I.; Allan, V.J.; Rutter, G.A. Kinesin I and cytoplasmic dynein orchestrate glucose-stimulated insulin-containing vesicle movements in clonal MIN6 beta-cells (2003), Biochem. Biophys. Res. Commun., 311, 272-282.
[Farrell 2002] Farrell, C.M.; Mackey, A.T.; Klumpp, L.M.; Gilbert, S.P. The role of ATP hydrolysis for kinesin processivity (2002), J. Biol. Chem., 277, 17079-17087.
[Reddy 2002] Reddy, V.S.; Reddy, A.S. The calmodulin-binding domain from a plant kinesin functions as a modular domain in conferring Ca2+-calmodulin regulation to animal plus- and minus-end kinesins (2002), J. Biol. Chem., 277, 48058-48065.
[Cochran 2004] Cochran, J.C.; Sontag, C.A.; Maliga, Z.; Kapoor, T.M.; Correia, J.J.; Gilbert, S.P. Mechanistic analysis of the mitotic kinesin Eg5 (2004), J. Biol. Chem., 279, 38861-38870.
[Jouvenet 2004] Jouvenet, N.; Monaghan, P.; Way, M.; Wileman, T. Transport of African swine fever virus from assembly sites to the plasma membrane is dependent on microtubules and conventional kinesin (2004), J. Virol., 78, 7990-8001.
[Zhang 2003] Zhang, J.; Li, S.; Fischer, R.; Xiang, X. Accumulation of cytoplasmic dynein and dynactin at microtubule plus ends in Aspergillus nidulans is kinesin dependent (2003), Mol. Biol. Cell, 14, 1479-1488.
[Cha 2002] Cha, B.J.; Serbus, L.R.; Koppetsch, B.S.; Theurkauf, W.E. Kinesin I-dependent cortical exclusion restricts pole plasm to the oocyte posterior (2002), Nat. Cell Biol., 4, 592-598.
[Kikkawa 2004] Kikkawa, M.; Sablin, E.P.; Okada, Y.; Yajima, H.; Fletterick, R.J.; Hirokama, N. Switch-based mechanism of kinesin motors (2004), Nature, 411, 439-445.
[Okada 2003] Okada, Y.; Higuchi, H.; Hirokawa, N. Processivity of the single-headed kinesin KIF1A through biased binding to tubulin (2003), Nature, 424, 574-577.
[Cochran 2006] Cochran, J.C.; Krzysiak, T.C.; Gilbert, S.P. Pathway of ATP hydrolysis by monomeric kinesin Eg5 (2006), Biochemistry, 45, 12334-12344.
[Hoepfner 2005] Hoepfner, S.; Severin, F.; Cabezas, A.; Habermann, B.; Runge, A.; Gillooly, D.; Stenmark, H.; Zerial, M. Modulation of receptor recycling and degradation by the endosomal kinesin KIF16B (2005), Cell, 121, 437-450.
[Moores 2006] Moores, C.A.; Cooper, J.; Wagenbach, M.; Ovechkina, Y.; Wordeman, L.; Milligan, R.A. The role of the kinesin-13 neck in microtubule depolymerization (2006), Cell Cycle, 5, 1812-1815.
[Awan 2004] Awan, A.; Bernstein, M.; Hamasaki, T.; Satir, P. Cloning and characterization of Kin5, a novel Tetrahymena ciliary kinesin II (2004), Cell Motil. Cytoskeleton, 58, 1-9.
[Zhang 2004a] Zhang, Y.; Sperry, A.O. Comparative analysis of two C-terminal kinesin motor proteins: KIFC1 and KIFC5A (2004), Cell Motil. Cytoskeleton, 58, 213-230.
[Dastidar 2006] Dastidar, P.G.; Majumder, S.; Lohia, A. Eh Klp5 is a divergent member of the kinesin 5 family that regulates genome content and microtubular assembly in Entamoeba histolytica (2006), Cell. Microbiol., 9, 316-328.
[Zhang 2004b] Zhang, Y.; Oko, R.; van der Hoorn, F.A. Rat kinesin light chain 3 associates with spermatid mitochondria (2004), Dev. Biol., 275, 23-33.
[Sanchez-Perez 2005] Sanchez-Perez, I.; Renwick, S.J.; Crawley, K.; Karig, I.; Buck, V.; Meadows, J.C.; Franco-Sanchez, A.; Fleig, U.; Toda, T.; Millar, J.B. The DASH complex and Klp5/Klp6 kinesin coordinate bipolar chromosome attachment in fission yeast (2005), EMBO J., 24, 2931-2943.
[Krzysiak 2006] Krzysiak, T.C.; Wendt, T.; Sproul, L.R.; Tittmann, P.; Gross, H.; Gilbert, S.P.; Hoenger, A. A structural model for monastrol inhibition of dimeric kinesin Eg5 (2006), EMBO J., 25, 2263-2273.
[Jimeno 2006a] Jimeno, D.; Lillo, C.; Roberts, E.A.; Goldstein, L.S.B.; Williams, D.S. Kinesin-2 and photoreceptor cell death: requirement of motor subunits (2006), Exp. Eye Res., 82, 351-353.
[Jimeno 2006b] Jimeno, D.; Feiner, L.; Lillo, C.; Teofilo, K.; Goldstein, L.S.; Pierce, E.A.; Williams, D.S. Analysis of kinesin-2 function in photoreceptor cells using synchronous Cre-loxP knockout of Kif3a with RHO-Cre (2006), Invest. Ophthalmol. Vis. Sci., 47, 5039-5046.
[Adio 2006] Adio, S.; Bloemink, M.; Hartel, M.; Leier, S.; Geeves, M.A.; Woehlke, G. Kinetic and mechanistic basis of the non-processive Kinesin-3 motor NcKin3 (2006), J. Biol. Chem., 248, 37782-37793.
[Auerbach 2005] Auerbach, S.D.; Johnson, K.A. Alternating site ATPase pathway of rat conventional kinesin (2005), J. Biol. Chem., 280, 37048-37060.
[Skoufias 2006] Skoufias, D.A.; DeBonis, S.; Saoudi, Y.; Lebeau, L.; Crevel, I.; Cross, R.; Wade, R.H.; Hackney, D.; Kozielski, F. S-trityl-L-cysteine is a reversible, tight binding inhibitor of the human kinesin Eg5 that specifically blocks mitotic progression (2006), J. Biol. Chem., 281, 17559-17569.
[Kinoshita 2006] Kinoshita, K.; Noetzel, T.L.; Arnal, I.; Drechsel, D.N.; Hyman, A.A. Global and local control of microtubule destabilization promoted by a catastrophe kinesin MCAK/XKCM1 (2006), J. Muscle Res. Cell Motil., 27, 107-114.
[Marx 2006] Marx, A.; Mueller, J.; Mandelkow, E.M.; Hoenger, A.; Mandelkow, E. Interaction of kinesin motors, microtubules, and MAPs (2006), J. Muscle Res. Cell Motil., 27, 125-137.
[Mueller 2005] Mueller, J.; Perrone, C.A.; Bower, R.; Cole, D.G.; Porter, M.E. The FLA3 KAP subunit is required for localization of kinesin-2 to the site of flagellar assembly and processive anterograde intraflagellar transport (2005), Mol. Biol. Cell, 16, 1341-1354.
[Schuchardt 2005] Schuchardt, I.; Assmann, D.; Thines, E.; Schuberth, C.; Steinberg, G. Myosin-V, kinesin-1, and kinesin-3 cooperate in hyphal growth of the fungus Ustilago maydis (2005), Mol. Biol. Cell, 16, 5191-5201.
[Kopp 2006] Kopp, P.; Lammers, R.; Aepfelbacher, M.; Woehlke, G.; Rudel, T.; Machuy, N.; Steffen, W.; Linder, S. The kinesin KIF1C and microtubule plus ends regulate podosome dynamics in macrophages (2006), Mol. Biol. Cell, 17, 2811-2823.
[Straube 2006] Straube, A.; Hause, G.; Fink, G.; Steinberg, G. Conventional kinesin mediates microtubule-microtubule interactions in vivo (2006), Mol. Biol. Cell, 17, 907-916.
[Valentine 2006] Valentine, M.T.; Fordyce, P.M.; Krzysiak, T.C.; Gilbert, S.P.; Block, S.M. Individual dimers of the mitotic kinesin motor Eg5 step processively and support substantial loads in vitro (2006), Nat. Cell Biol., 8, 470-476.
[Gupta 2006] Gupta, M.L.; Carvalho, P.; Roof, D.M.; Pellman, D. Plus end-specific depolymerase activity of Kip3, a kinesin-8 protein, explains its role in positioning the yeast mitotic spindle (2006), Nat. Cell Biol., 8, 913-923.
[Varga 2006] Varga, V.; Helenius, J.; Tanaka, K.; Hyman, A.A.; Tanaka, T.U.; Howard, J. Yeast kinesin-8 depolymerizes microtubules in a length-dependent manner (2006), Nat. Cell Biol., 8, 957-962.
[Kwok 2006] Kwok, B.H.; Kapitein, L.C.; Kim, J.H.; Peterman, E.J.; Schmidt, C.F.; Kapoor, T.M. Allosteric inhibition of kinesin-5 modulates its processive directional motility (2006), Nat. Chem. Biol., 2, 480-485.
[Kapitein 2005] Kapitein, L.C.; Peterman, E.J.; Kwok, B.H.; Kim, J.H.; Kapoor, T.M.; Schmidt, C.F. The bipolar mitotic kinesin Eg5 moves on both microtubules that it crosslinks (2005), Nature, 435, 114-118.
[Helenius 2006] Helenius, J.; Brouhard, G.; Kalaidzidis, Y.; Diez, S.; Howard, J. The depolymerizing kinesin MCAK uses lattice diffusion to rapidly target microtubule ends (2006), Nature, 441, 115-119.
[Okumura 2006] Okumura, H.; Nakazawa, J.; Tsuganezawa, K.; Usui, T.; Osada, H.; Matsumoto, T.; Tanaka, A.; Yokoyama, S. Phenothiazine and carbazole-related compounds inhibit mitotic kinesin Eg5 and trigger apoptosis in transformed culture cells (2006), Toxicol. Lett., 166, 44-52.
[Brown 2005] Brown, C.L.; Maier, K.C.; Stauber, T.; Ginkel, L.M.; Wordeman, L.; Vernos, I.; Schroer, T.A. Kinesin-2 is a motor for late endosomes and lysosomes (2005), Traffic, 6, 1114-1124.
[Rickert 2008] Rickert, K.W.; Schaber, M.; Torrent, M.; Neilson, L.A.; Tasber, E.S.; Garbaccio, R.; Coleman, P.J.; Harvey, D.; Zhang, Y.; Yang, Y.; Marshall, G.; Lee, L.; Walsh, E.S.; Hamilton, K.; Buser, C.A. Discovery and biochemical characterization of selective ATP competitive inhibitors of the human mitotic kinesin KSP (2008), Arch. Biochem. Biophys., 469, 220-231.
[Yonekura 2006] Yonekura, H.; Nomura, A.; Ozawa, H.; Tatsu, Y.; Yumoto, N.; Uyeda, T.Q. Mechanism of tail-mediated inhibition of kinesin activities studied using synthetic peptides (2006), Biochem. Biophys. Res. Commun., 343, 420-427.
[Marx 2008] Marx, A.; Mueller, J.; Mandelkow, E.M.; Woehlke, G.; Bouchet-Marquis, C.; Hoenger, A.; Mandelkow, E. X-ray structure and microtubule interaction of the motor domain of Neurospora crassa NcKin3, a kinesin with unusual processivity (2008), Biochemistry, 47, 1848-1861.
[Klein 2007] Klein, E.; DeBonis, S.; Thiede, B.; Skoufias, D.A.; Kozielski, F.; Lebeau, L. New chemical tools for investigating human mitotic kinesin Eg5 (2007), Bioorg. Med. Chem., 15, 6474-6488.
[Roehlk 2008] Roehlk, C.; Rohlfs, M.; Leier, S.; Schliwa, M.; Liu, X.; Parsch, J.; Woehlke, G. Properties of the Kinesin-1 motor DdKif3 from Dictyostelium discoideum (2008), Eur. J. Cell Biol., 87, 237-249.
[Luo 2008] Luo, L.; Carson, J.D.; Molnar, K.S.; Tuske, S.J.; Coales, S.J.; Hamuro, Y.; Sung, C.M.; Sudakin, V.; Auger, K.R.; Dhanak, D.; Jackson, J.R.; Huang, P.S.; Tummino, P.J.; Copeland, R.A. Conformation-dependent ligand regulation of ATP hydrolysis by human KSP - activation of basal hydrolysis and inhibition of microtubule-stimulated hydrolysis by a single, small molecule modulator (2008), J. Am. Chem. Soc., 130, 7584-7591.
[Yamada 2007] Yamada, M.D.; Nakajima, Y.; Maeda, H.; Maruta, S. Photocontrol of kinesin ATPase activity using an azobenzene derivative (2007), J. Biochem., 142, 691-698.
[Parrish 2007] Parrish, C.A.; Adams, N.D.; Auger, K.R.; Burgess, J.L.; Carson, J.D.; Chaudhari, A.M.; Copeland, R.A.; Diamond, M.A.; Donatelli, C.A.; Duffy, K.J.; Faucette, L.F.; Finer, J.T.; Huffman, W.F.; Hugger, E.D.; Jackson, J.R.; Knight, S.D.; Luo, L.; Moore, M.L.; Newlander, K.A.; Ridgers, L.H.; Sakowicz, R.; Shaw, A.N.; Sung, C.-H.M. Novel ATP-competitive kinesin spindle protein inhibitors (2007), J. Med. Chem., 50, 4939-4952.
[Luo 2007] Luo, L.; Parrish, C.A.; Nevins, N.; McNulty, D.E.; Chaudhari, A.M.; Carson, J.D.; Sudakin, V.; Shaw, A.N.; Lehr, R.; Zhao, H.; Sweitzer, S.; Lad, L.; Wood, K.W.; Sakowicz, R.; Annan, R.S.; Huang, P.S.; Jackson, J.R.; Dhanak, D.; Copeland, R.A.; Auger, K.R. ATP-competitive inhibitors of the mitotic kinesin KSP that function via an allosteric mechanism (2007), Nat. Chem. Biol., 3, 722-726.
[Alonso 2007] Alonso, M.C.; Drummond, D.R.; Kain, S.; Hoeng, J.; Amos, L.; Cross, R.A. An ATP gate controls tubulin binding by the tethered head of kinesin-1 (2007), Science, 316, 120-123.
[Thoresen 2008] Thoresen, T.; Gelles, J. Processive movement by a kinesin heterodimer with an inactivating mutation in one head (2008), Biochemistry, 47, 9514-9521.
[Hackney 2009] Hackney, D.D.; Baek, N.; Snyder, A.C. Half-site inhibition of dimeric kinesin head domains by monomeric tail domains (2009), Biochemistry, 48, 3448-3456.
[Taba 2008] Taba, T.; Edamatsu, M.; Toba, S.; Shibata, K.; Imafuku, Y.; Toyoshima, Y.Y.; Tawada, K.; Yamada, A. Direction and speed of microtubule movements driven by kinesin motors arranged on catchin thick filaments (2008), Cell Motil. Cytoskeleton, 65, 816-826.
[Yildiz 2008] Yildiz, A.; Tomishige, M.; Gennerich, A.; Vale, R.D. Intramolecular strain coordinates kinesin stepping behavior along microtubules (2008), Cell, 134, 1030-1041.
[Cochran 2009] Cochran, J.C.; Sindelar, C.V.; Mulko, N.K.; Collins, K.A.; Kong, S.E.; Hawley, R.S.; Kull, F.J. ATPase cycle of the nonmotile kinesin NOD allows microtubule end tracking and drives chromosome movement (2009), Cell, 136, 110-122.
[van den Wildenberg 2008] van den Wildenberg, S.M.; Tao, L.; Kapitein, L.C.; Schmidt, C.F.; Scholey, J.M.; Peterman, E.J. The homotetrameric kinesin-5 KLP61F preferentially crosslinks microtubules into antiparallel orientations (2008), Curr. Biol., 18, 1860-1864.
[Mans 2008] Mans, D.A.; Lolkema, M.P.; van Beest, M.; Daenen, L.G.; Voest, E.E.; Giles, R.H. Mobility of the von Hippel-Lindau tumour suppressor protein is regulated by kinesin-2 (2008), Exp. Cell Res., 314, 1229-1236.
[Bisbal 2009] Bisbal, M.; Wojnacki, J.; Peretti, D.; Ropolo, A.; Sesma, J.; Jausoro, I.; Caceres, A. KIF4 mediates anterograde translocation and positioning of ribosomal constituents to axons (2009), J. Biol. Chem., 284, 9489-9497.
[Kapitein 2008] Kapitein, L.C.; Kwok, B.H.; Weinger, J.S.; Schmidt, C.F.; Kapoor, T.M.; Peterman, E.J. Microtubule cross-linking triggers the directional motility of kinesin-5 (2008), J. Cell Biol., 182, 421-428.
[Martinez 2008] Martinez, N.W.; Xue, X.; Berro, R.G.; Kreitzer, G.; Resh, M.D. Kinesin KIF4 regulates intracellular trafficking and stability of the human immunodeficiency virus type 1 Gag polyprotein (2008), J. Virol., 82, 9937-9950.
[Grissom 2009] Grissom, P.M.; Fiedler, T.; Grishchuk, E.L.; Nicastro, D.; West, R.R.; McIntosh, J.R. Kinesin-8 from fission yeast: a heterodimeric, plus-end-directed motor that can couple microtubule depolymerization to cargo movement (2009), Mol. Biol. Cell, 20, 963-972.
[Adio 2009a] Adio, S.; Jaud, J.; Ebbing, B.; Rief, M.; Woehlke, G. Dissection of kinesins processivity (2009), PLoS ONE, 4, e4612.
[Dietrich 2008] Dietrich, K.A.; Sindelar, C.V.; Brewer, P.D.; Downing, K.H.; Cremo, C.R.; Rice, S.E. The kinesin-1 motor protein is regulated by a direct interaction of its head and tail (2008), Proc. Natl. Acad. Sci. USA, 105, 8938-8943.
[Asenjo 2009] Asenjo, A.B.; Sosa, H. A mobile kinesin-head intermediate during the ATP-waiting state (2009), Proc. Natl. Acad. Sci. USA, 106, 5657-5662.
[Schiemann 2010] Schiemann, K.; Finsinger, D.; Zenke, F.; Amendt, C.; Knoechel, T.; Bruge, D.; Buchstaller, H.P.; Emde, U.; Staehle, W.; Anzali, S. The discovery and optimization of hexahydro-2H-pyrano[3,2-c]quinolines (HHPQs) as potent and selective inhibitors of the mitotic kinesin-5 (2010), Bioorg. Med. Chem. Lett., 20, 1491-1495.
[Barsanti 2010] Barsanti, P.A.; Wang, W.; Ni, Z.J.; Duhl, D.; Brammeier, N.; Martin, E.; Bussiere, D.; Walter, A.O. The discovery of tetrahydro-beta-carbolines as inhibitors of the kinesin Eg5 (2010), Bioorg. Med. Chem. Lett., 20, 157-160.
[Verbrugge 2009] Verbrugge, S.; Lechner, B.; Woehlke, G.; Peterman, E.J. Alternating-site mechanism of kinesin-1 characterized by single-molecule FRET using fluorescent ATP analogues (2009), Biophys. J., 97, 173-182.
[Adio 2009b] Adio, S.; Woehlke, G. Properties of the kinesin-3 NcKin3 motor domain and implications for neck function (2009), FEBS J., 276, 3641-3655.
[Zhang 2010] Zhang, M.; Zhang, B.; Qian, Q.; Yu, Y.; Li, R.; Zhang, J.; Liu, X.; Zeng, D.; Li, J.; Zhou, Y. Brittle Culm 12, a dual-targeting kinesin-4 protein, controls cell-cycle progression and wall properties in rice (2010), Plant J., 63, 312-328.
[Masuda 2011] Masuda, N.; Shimodaira, T.; Shiu, S.J.; Tokai-Nishizumi, N.; Yamamoto, T.; Ohsugi, M. Microtubule stabilization triggers the plus-end accumulation of Kif18A/kinesin-8 (2011), Cell Struct. Funct., 36, 261-267.
[Uchimura 2010] Uchimura, S.; Oguchi, Y.; Hachikubo, Y.; Ishiwata, S.; Muto, E. Key residues on microtubule responsible for activation of kinesin ATPase (2010), EMBO J., 29, 1167-1175.
[Friel 2011] Friel, C.T.; Howard, J. The kinesin-13 MCAK has an unconventional ATPase cycle adapted for microtubule depolymerization (2011), EMBO J., 30, 3928-3939.
[Abualhasan 2012] Abualhasan, M.; Good, J.; Wittayanarakul, K.; Anthony, N.; Berretta, G.; Rath, O.; Kozielski, F.; Sutcliffe, O.; MacKay, S. Doing the methylene shuffle - Further insights into the inhibition of mitotic kinesin Eg5 with S-trityl L-cysteine (2012), Eur. J. Med. Chem., 54, 483-498.
[Umezu 2011] Umezu, N.; Umeki, N.; Mitsui, T.; Kondo, K.; Maruta, S. Characterization of a novel rice kinesin O12 with a calponin homology domain (2011), J. Biochem., 149, 91-101.
[Zhao 2010] Zhao, Y.C.; Kull, F.J.; Cochran, J.C. Modulation of the kinesin ATPase cycle by neck linker docking and microtubule binding (2010), J. Biol. Chem., 285, 25213-25220.
[Parke 2010] Parke, C.; Wojcik, E.; Kim, S.; Worthylake, D. ATP hydrolysis in Eg5 kinesin involves a catalytic two-water mechanism (2010), J. Biol. Chem., 285, 5859-5867.
[Nagarajan 2012] Nagarajan, S.; Skoufias, D.A.; Kozielski, F.; Pae, A.N. Receptor-ligand interaction-based virtual screening for novel Eg5/kinesin spindle protein inhibitors (2012), J. Med. Chem., 55, 2561-2573.
[Hu 2012a] Hu, L.; Hu, H.; Li, Z. A kinetoplastid-specific kinesin is required for cytokinesis and for maintenance of cell morphology in Trypanosoma brucei (2012), Mol. Microbiol., 83, 565-578.
[Yang 2011] Yang, X.Y.; Chen, Z.W.; Xu, T.; Qu, Z.; Pan, X.D.; Qin, X.H.; Ren, D.T.; Liu, G.Q. Arabidopsis kinesin KP1 specifically interacts with VDAC3, a mitochondrial protein, and regulates respiration during seed germination at low temperature (2011), Plant Cell, 23, 1093-1106.
[Yokoyama 2015] Yokoyama, H.; Sawada, J.; Katoh, S.; Matsuno, K.; Ogo, N.; Ishikawa, Y.; Hashimoto, H.; Fujii, S.; Asai, A. Structural basis of new allosteric inhibition in kinesin spindle protein Eg5 (2015), ACS Chem. Biol., 10, 1128-1136.
[Braun 2015] Braun, J.; Moeckel, M.M.; Strittmatter, T.; Marx, A.; Groth, U.; Mayer, T.U. Synthesis and biological evaluation of optimized inhibitors of the mitotic kinesin Kif18A (2015), ACS Chem. Biol., 10, 554-560.
[Chakraborty 2015] Chakraborty, S.; Zheng, W. Decrypting the structural, dynamic, and energetic basis of a monomeric kinesin interacting with a tubulin dimer in three ATPase states by all-atom molecular dynamics simulation (2015), Biochemistry, 54, 859-869.
[Shang 2014] Shang, Z.; Zhou, K.; Xu, C.; Csencsits, R.; Cochran, J.C.; Sindelar, C.V. High-resolution structures of kinesin on microtubules provide a basis for nucleotide-gated force-generation (2014), eLife, 3, e04686.
[DeBerg 2013] DeBerg, H.A.; Blehm, B.H.; Sheung, J.; Thompson, A.R.; Bookwalter, C.S.; Torabi, S.F.; Schroer, T.A.; Berger, C.L.; Lu, Y.; Trybus, K.M.; Selvin, P.R. Motor domain phosphorylation modulates kinesin-1 transport (2013), J. Biol. Chem., 288, 32612-32621.
[Muretta 2013] Muretta, J.M.; Behnke-Parks, W.M.; Major, J.; Petersen, K.J.; Goulet, A.; Moores, C.A.; Thomas, D.D.; Rosenfeld, S.S. Loop L5 assumes three distinct orientations during the ATPase cycle of the mitotic kinesin Eg5: a transient and time-resolved fluorescence study (2013), J. Biol. Chem., 288, 34839-34849.
[Wang 2015] Wang, W.; Shen, T.; Guerois, R.; Zhang, F.; Kuerban, H.; Lv, Y.; Gigant, B.; Knossow, M.; Wang, C. New insights into the coupling between microtubule depolymerization and ATP hydrolysis by kinesin-13 protein Kif2C (2015), J. Biol. Chem., 290, 18721-18731.
[Hu 2012b] Hu, H.; Hu, L.; Yu, Z.; Chasse, A.E.; Chu, F.; Li, Z. An orphan kinesin in trypanosomes cooperates with a kinetoplastid-specific kinesin to maintain cell morphology by regulating subpellicular microtubules (2012), J. Cell Sci., 125, 4126-4136.
[Chang 2013] Chang, Q.; Nitta, R.; Inoue, S.; Hirokawa, N. Structural basis for the ATP-induced isomerization of kinesin (2013), J. Mol. Biol., 425, 1869-1880.
[Arellano-Santoyo 2017] Arellano-Santoyo, H.; Geyer, E.A.; Stokasimov, E.; Chen, G.Y.; Su, X.; Hancock, W.; Rice, L.M.; Pellman, D. A tubulin binding switch underlies Kip3/Kinesin-8 depolymerase activity (2017), Dev. Cell, 42, 37-51.e8 .
[Atherton 2017] Atherton, J.; Yu, I.M.; Cook, A.; Muretta, J.M.; Joseph, A.; Major, J.; Sourigues, Y.; Clause, J.; Topf, M.; Rosenfeld, S.S.; Houdusse, A.; Moores, C.A. The divergent mitotic kinesin MKLP2 exhibits atypical structure and mechanochemistry (2017), eLife, 6, e27793 .
[Tao 2016] Tao, L.; Fasulo, B.; Warecki, B.; Sullivan, W. Tum/RacGAP functions as a switch activating the Pav/kinesin-6 motor (2016), Nat. Commun., 7, 11182 .
[Locke 2017] Locke, J.; Joseph, A.P.; Pena, A.; Moeckel, M.M.; Mayer, T.U.; Topf, M.; Moores, C.A. Structural basis of human kinesin-8 function and inhibition (2017), Proc. Natl. Acad. Sci. USA, 114, E9539-E9548 .
[Fang 2018] Fang, J.; Yuan, S.; Li, C.; Jiang, D.; Zhao, L.; Peng, L.; Zhao, J.; Zhang, W.; Li, X. Reduction of ATPase activity in the rice kinesin protein Stemless Dwarf1 inhibits cell division and organ development (2018), Plant J., 96, 620-634.